Organism: Rickettsia felis (strain ATCC VR-1525 / URRWXCal2) (Rickettsia azadi)

Sub-pathway: L-leucine from 3-methyl-2-oxobutanoate
Step 4 of 4: Probable branched-chain-amino-acid aminotransferase, gene ilvE (RF_0659), UniProt Q4ULR3, EC 2.6.1.42
  L-leucine + 2-oxoglutarate = 4-methyl-2-oxopentanoate + L-glutamate [RHEA:18321]
  L-isoleucine + 2-oxoglutarate = (S)-3-methyl-2-oxopentanoate + L-glutamate [RHEA:24801]
  L-valine + 2-oxoglutarate = 3-methyl-2-oxobutanoate + L-glutamate [RHEA:24813]
  Cofactors: pyridoxal 5'-phosphate

Pathway: L-leucine biosynthesis (amino-acid biosynthesis) in Rickettsia felis (strain ATCC VR-1525 / URRWXCal2) (Rickettsia azadi).
